MNXR115858: enoyl-[acyl-carrier-protein] reductase (NADH)

Reaction: NADH + a trans-2-enoyl-[acyl-carrier protein] + H(+) = a 2,3,4-saturated fatty acyl-[acp] + NAD(+)
Mass and charge balanced.
Compounds:
- NADH (MNXM10; chebi:57945), C21H27N7O14P2, charge -2, SMILES NC(=O)C1=CN([C@@H]2O[C@H](COP(=O)([O-])OP(=O)([O-])OC[C@H]3O[C@@H](N4C=NC5=C4N=CN=C5N)[C@H](O)[C@@H]3O)[C@@H](O)[C@H]2O)C=CC1
- a trans-2-enoyl-[acyl-carrier protein] (MNXM162559; metacycM:TRANS-D2-ENOYL-ACP), C18H28N3O9PS*3, charge -1, SMILES [*]C/C=C/C(=O)SCCNC(=O)CCNC(=O)[C@H](O)C(C)(C)COP(=O)([O-])OC[C@H](N[*])C([*])=O
- H(+) (MNXM1; mnx:PROTON), H, charge 1, SMILES [H+]
- a 2,3,4-saturated fatty acyl-[acp] (MNXM739117; metacycM:Saturated-Fatty-Acyl-ACPs), C18H30N3O9PS*3, charge -1, SMILES [*]CCCC(=O)SCCNC(=O)CCNC(=O)[C@H](O)C(C)(C)COP(=O)([O-])OC[C@H](N[*])C([*])=O
- NAD(+) (MNXM8; chebi:57540), C21H26N7O14P2, charge -1, SMILES NC(=O)C1=CC=C[N+]([C@@H]2O[C@H](COP(=O)([O-])OP(=O)([O-])OC[C@H]3O[C@@H](N4C=NC5=C4N=CN=C5N)[C@H](O)[C@@H]3O)[C@@H](O)[C@H]2O)=C1
EC numbers: 1.3.1.9 (enoyl-[acyl-carrier-protein] reductase (NADH)); 1.3.1.M3

The same reaction in each source database:
- MetaCyc ENOYL-ACP-REDUCT-NADH-RXN: a 2,3,4-saturated fatty acyl-[acp] + NAD+ <= a trans-2-enoyl-[acyl-carrier protein] + NADH + H+
- MetaCyc RXN-17126: a 2,3,4-saturated fatty acyl-[acp] + NAD+ <= a trans-2-enoyl-[acyl-carrier protein] + NADH + H+
